SFXN5 (Homo sapiens): relations recorded in Comparative Toxicogenomics Database
Gene-to-gene relations here were derived automatically, often by joining two papers through a shared chemical. They need not mean that one gene acts on the other.

SFXN5 has its expression controlled by NOG [PMID 27188386].
SFXN5 is affected by CGP 52608 [PMID 28238834]; Manganese [PMID 17175027]; N(alpha)-methyl-L-tryptophan [PMID 31054353]; acrolein [PMID 32699268, 32845096]; aflatoxin B1 [PMID 19770486, 22100608, 33354967]; all-trans-retinoic acid [PMID 33167477]; alpha-pinene [PMID 32699268]; benzo[a]pyrene [PMID 19770486, 27901495, 32234424]; butanal [PMID 26079696]; cisplatin [PMID 27392435]; cyclosporin A [PMID 20106945]; diazinon [PMID 22964155]; dorsomorphin [PMID 27188386]; leflunomide [PMID 28988120, 29427785]; manganese(II) chloride [PMID 17175027]; mercury dibromide [PMID 26272509, 27188386]; mercury dichloride [PMID 27188386]; methyl methanesulfonate [PMID 23649840]; ozone [PMID 32699268, 32845096, 35430440]; p-chloromercuribenzoic acid [PMID 26272509, 27188386]; paracetamol [PMID 22230336, 33387578]; perfluorononanoic acid [PMID 32588087]; phenylmercury acetate [PMID 26272509, 27188386]; sunitinib [PMID 31533062]; temozolomide [PMID 31758290].
SFXN5 is affected by tunicamycin [PMID 22378314]; urethane [PMID 28818685]; volatile organic compound [PMID 32699268].
SFXN5 is in a complex with RORA.